# REST
Organism: Homo sapiens
Identifier: Q13127
Protein name: RE1-silencing transcription factor

Regulation collected from pathway and interaction resources:
- PLK1 (Serine/threonine-protein kinase PLK1) inhibits REST [PhosphoSite, REACH, SIGNOR, Sparser; PMID 25453754, 29156689, 30862113]
- RCOR1 (REST corepressor 1) activates REST [HINT, HPRD, SIGNOR, SPIKE; PMID 10449787, 17939992, 19394292]
- MAPK3 (Mitogen-activated protein kinase 3) acts on REST [PhosphoSite; PMID 25197063, 30217818]
- Signalling regulators without a cited paper, each acts on REST: MAPK1 [PhosphoSite]
- AR (Androgen receptor) represses transcription of REST [TRRUST, DoRothEA confidence D; PMID 24163104]
- CTNNB1 (Catenin beta-1) induces transcription of REST [TFactS; PMID 14575694]
- HES1 (Transcription factor HES-1) represses transcription of REST [ExTRI, GEREDB, NTNU.Curated; PMID 16253247]
- NEUROD2 (Neurogenic differentiation factor 2) represses transcription of REST [NTNU.Curated; PMID 20346398]
- SP1 (Transcription factor Sp1) induces transcription of REST [ExTRI, NTNU.Curated; PMID 21179468]
- SP3 (Transcription factor Sp3) induces transcription of REST [ExTRI, NTNU.Curated; PMID 21179468]
- YY1 (Transcriptional repressor protein YY1) induces transcription of REST [ExTRI, NTNU.Curated, Pavlidis2021; PMID 18092359]
- ZEB1 (Zinc finger E-box-binding homeobox 1) represses transcription of REST [ExTRI, NTNU.Curated; PMID 20346398]
- ZNF335 (Zinc finger protein 335) induces transcription of REST [TRRUST, DoRothEA confidence D; PMID 23178126]
- hsa-miR-9 targets the mRNA of REST [miR2Disease, miRTarBase, miRecords; PMID 19118166, 19137007]
- hsa-miR-20;hsa-miR-20a targets the mRNA of REST [miRTarBase; PMID 26996236]
- hsa-miR-21 targets the mRNA of REST [miR2Disease, miRTarBase; PMID 19242418]
- HOTAIR acts on REST [LncRNADisease; PMID 21256239]
- Phosphorylation at Ser861 by MAPK3 [PhosphoSite]; MAPK1 [PhosphoSite]
- Phosphorylation at Ser864 by MAPK3 [PhosphoSite]; MAPK1 [PhosphoSite]
- Phosphorylation at Ser1030 by PLK1 [PhosphoSite, REACH, SIGNOR, Sparser; PMID 25453754, 30862113]
- Binding partners, no direction known: BTRC [BioGRID, DIP, HINT, InnateDB, IntAct; PMID 25299066, 33038663, 18354482, 18354483]; FBXW11 [HINT, InnateDB, IntAct; PMID 18354482, 18354483]; HTT [HPRD, KEGG, SPIKE; PMID 12881722, 16713569]; SIN3B [HINT, HPRD; PMID 10570134, 33652591]; SMARCA4 [BioGRID, SPIKE; PMID 17023429, 12192000, 17145710]

Intercellular roles and location: intracellular